UFL1 (UFM1 specific ligase 1)
Homo sapiens, CollecTRI2

Regulator class: candidate transcription cofactor
Content: signed links from curated resources and from text mining of abstracts (ExTRI2); counts in brackets are statements of an increase or a decrease

Activated targets (7):
- AMH (anti-Mullerian hormone): ExTRI2; PMID 35610622
- ATM (ATM serine/threonine kinase): ExTRI2; PMID 36042814
- CDK5RAP3 (CDK5 regulatory subunit associated protein 3): ExTRI2 (3 up, 1 down); PMID 20228063, 30635284, 20164180, 35159364
- FSHR (follicle stimulating hormone receptor): ExTRI2; PMID 35610622
- IFNA1 (interferon alpha 1): ExTRI2; PMID 35394863
- MAPK8 (mitogen-activated protein kinase 8): ExTRI2; PMID 32655766
- UFM1 (ubiquitin fold modifier 1): ExTRI2; PMID 20018847

Repressed targets (14):
- TNF (tumor necrosis factor): ExTRI2; PMID 32050156
- HSPA5 (heat shock protein family A (Hsp70) member 5): ExTRI2; PMID 28104585
- ACACA (acetyl-CoA carboxylase alpha): ExTRI2; PMID 32655766
- MMP13 (matrix metallopeptidase 13): ExTRI2; PMID 32050156
- TP53 (tumor protein p53): ExTRI2; PMID 35729487, 25952549
- MMP3 (matrix metallopeptidase 3): ExTRI2; PMID 32050156
- DDRGK1 (DDRGK domain containing 1): ExTRI2 (1 up, 1 down); PMID 20228063
- ADAMTS5 (ADAM metallopeptidase with thrombospondin type 1 motif 5): ExTRI2; PMID 32050156
- EDN1 (endothelin 1): ExTRI2; PMID 36120581
- ADAMTS4 (ADAM metallopeptidase with thrombospondin type 1 motif 4): ExTRI2; PMID 32050156
- IL6 (interleukin 6): ExTRI2; PMID 32050156
- PTGS2 (prostaglandin-endoperoxide synthase 2): ExTRI2; PMID 32050156
- FASN (fatty acid synthase): ExTRI2; PMID 32655766
- ISYNA1 (inositol-3-phosphate synthase 1): ExTRI2; PMID 32050156

Targets with no sign in the literature, given a negative sign by the database's default rules (2):
- CTNND1 (catenin delta 1): ExTRI2; PMID 23839039
- SLC7A11 (solute carrier family 7 member 11): ExTRI2; PMID 35729487
